MNXR200264: reaction in the MetaNetX namespace

Reaction: malonyl-CoA + [CorK polyketide synthase] intermediate VII + holo [CorL polyketide synthase] + 2 H(+) + NADPH = CO2 + a holo [CorK polyketide synthase] + [CorL polyketide synthase] intermediate I + NADP(+) + CoA
Mass and charge balanced.

The same reaction in each source database:
- MetaCyc RXN-23758: [CorK polyketide synthase] intermediate VII + malonyl-CoA + holo [CorL polyketide synthase] + NADPH + 2 H+ => [CorL polyketide synthase] intermediate I + coenzyme A + CO2 + a holo [CorK polyketide synthase] + NADP+
